# NAP1L2
Organism: Homo sapiens
Identifier: Q9ULW6
Protein name: Nucleosome assembly protein 1-like 2

Regulation collected from pathway and interaction resources:
- Binding partners, no direction known: NAP1L3 [HINT, HuRI, IntAct; PMID 33961781, 32296183]; NAP1L5 [HuRI, IntAct; PMID 32296183]

Intercellular roles and location: intracellular